A compound

Properties
Formula: C14H20N6O2
Exact mass: 304.1648
Mol weight: 304.35

Reactions
S-Adenosyl-L-methionine + N6-(Delta2-Isopentenyl)-adenine <=> 5'-Methylthioadenosine + this compound (R03726, EC 2.5.1.24)

Pathways
Zeatin biosynthesis (map00908)
Biosynthesis of secondary metabolites (map01110)

This compound is Discadenine.
KEGG compound C01804
Also called: 3-(3-Amino-3-carboxypropyl)-N6-(Delta2-isopentenyl)-adenine

Cross-references
PubChem: 4930
ChEBI: 15955
J-GLOBAL: J18.112I
